RHEA:65452: hexanoyl-CoA + ethanol = ethyl hexanoate + CoA

Participants:
- hexanoyl-CoA [hexanoyl-CoA(4−)]: CHEBI:62620; formula C27H42N7O17P3S, charge -4; SMILES CCCCCC(=O)SCCNC(=O)CCNC(=O)[C@H](O)C(C)(C)COP(=O)([O-])OP(=O)([O-])OC[C@H]1O[C@@H](n2cnc3c(N)ncnc32)[C@H](O)[C@@H]1OP(=O)([O-])[O-]
- ethanol: CHEBI:16236; formula C2H6O, charge 0; SMILES CCO
- ethyl hexanoate: CHEBI:86055; formula C8H16O2, charge 0; SMILES CCCCCC(=O)OCC
- CoA [coenzyme A(4−)]: CHEBI:57287; formula C21H32N7O16P3S, charge -4; SMILES CC(C)(COP(=O)([O-])OP(=O)([O-])OC[C@H]1O[C@@H](n2cnc3c(N)ncnc32)[C@H](O)[C@@H]1OP(=O)([O-])[O-])[C@@H](O)C(=O)NCCC(=O)NCCS
Reaction SMILES (left to right): CCCCCC(=O)SCCNC(=O)CCNC(=O)[C@H](O)C(C)(C)COP(=O)([O-])OP(=O)([O-])OC[C@H]1O[C@@H](N2C=NC3=C2N=CN=C3N)[C@H](O)[C@@H]1OP(=O)([O-])[O-].CCO>>CCCCCC(=O)OCC.CC(C)(COP(=O)([O-])OP(=O)([O-])OC[C@H]1O[C@@H](N2C=NC3=C2N=CN=C3N)[C@H](O)[C@@H]1OP(=O)([O-])[O-])[C@@H](O)C(=O)NCCC(=O)NCCS
Status: approved, chemically balanced.

Enzymes curated in Swiss-Prot (2 proteins, 1 organisms):
- Malus domestica (Apple) (Pyrus malus): AAT1GSA, Alcohol acyl transferase 1 allele GSa (A0A498KFL4; physiological direction left-to-right; experimental; PMID:24661745); AAT1RGA, Alcohol acyl transferase 1 allele RGa (Q64FJ6; physiological direction left-to-right; experimental; PMID:24661745)

Literature: PMID:19691320, PMID:24661745
